Organism: Xanthomonas citri pv. citri (strain 306)

Sub-pathway: (R)-lactate from methylglyoxal
Step 2 of 2: Hydroxyacylglutathione hydrolase, gene gloB (XAC1087), UniProt Q8PNI0, EC 3.1.2.6
  an S-(2-hydroxyacyl)glutathione + H2O = a 2-hydroxy carboxylate + glutathione + H(+) [RHEA:21864]
  Cofactors: Zn(2+)
  Evidence for the pathway: by sequence model

Pathway: methylglyoxal degradation (secondary metabolite metabolism) in Xanthomonas citri pv. citri (strain 306).
